Pathway figure: Processes and outcomes involving leptin, OB-R, Notch1, Notch4, IL-1R tI, JAG1, DLL4, VEGF, VEGFR2 (KDR), EGFR, AR and Ki67 (MKi67 gene) in the development of breast neoplasms
Paper: NILCO biomarkers in breast cancer from Chinese patients. Laronna S Colbert, et al. BMC Cancer. 2014;14:249-249. PMC4101832, F2
Candidate Homo sapiens genes, from OCR of the figure and alias matching: VEGFB, LEP, VEGFA, VEGFC, DLL4, JAG1, AR, MKI67

Caption: Processes and outcomes involving leptin, OB-R, Notch1, Notch4, IL-1R tI, JAG1, DLL4, VEGF, VEGFR2 (KDR), EGFR, AR and Ki67 (MKi67 gene) in the development of breast neoplasms. Breast cancers showed a quantitative increase in the expression of leptin, OB-R, Notch1, Notch4, DLL4, JAG1, IL-1R tI, VEGF, VEGFR2, EGFR, AR and Ki67. Increased expression of leptin, Notch1, Notch4, JAG1, and VEGF upregulated the development of breast neoplasms. Elevated levels of leptin, OB-R, Notch1, DLL4, VEGF, AR, EGFR and Ki67 proteins are reported to be biomarkers for breast cancers (data obtained from 1064 references; see Additional file ; Pathway Studio9, Ariadine Genomics).
